A biochemical reaction

Equation:
Pelargonidin 3-O-glucoside + UDP-glucose <=> Pelargonidin 3-O-sophoroside + UDP

Compounds:
UDP (C00015, C9H14N2O12P2)
UDP-glucose (C00029, C15H24N2O17P2)
Pelargonidin 3-O-glucoside (C12137, C21H21O10)
Pelargonidin 3-O-sophoroside (C16305, C27H31O15)

Substrate-product pairs:
UDP / UDP-glucose (RC00005)
Pelargonidin 3-O-glucoside / Pelargonidin 3-O-sophoroside (RC00049)

Pathways:
Anthocyanin biosynthesis (map00942)

Name of this reaction: UDP-alpha-D-glucose:pelargonidin-3-O-glucoside 2''-O-glucosyltransferase
KEGG reaction R07877

Enzymes:
anthocyanidin 3-O-glucoside 2''-O-glucosyltransferase (EC 2.4.1.297)

Orthologs:
anthocyanidin 3-O-glucoside 2''-O-glucosyltransferase (K12933)
